# dyslexia-associated protein KIAA0319-like protein
KEGG ortholog K24404
Symbol: KIAA0319L

Functional classification
  KEGG Orthology (KO) > Brite Hierarchies > Protein families: genetic information processing > Membrane trafficking
  Membrane trafficking > Endosome - Golgi transport > Others > Others

Genes in model organisms
  Homo sapiens (human): KIAA0319L
  Mus musculus (house mouse): AU040320
  Drosophila melanogaster (fruit fly): CG7565
  Rattus norvegicus (rat): Kiaa0319l
  Danio rerio (zebrafish): kiaa0319l

References
  Poon MW et al. Dyslexia-associated kiaa0319-like protein interacts with axon guidance receptor nogo receptor 1. Cell Mol Neurobiol 31:27-35 (2011) PMID:20697954
